Lrp5 (MGI:MGI:1278315)
Organism: Mus musculus
Type: Gene Ontology causal activity model

Annotated activities:
- Lrp5 has Wnt receptor activity [PMID 11956231]
- Lrp5 has Wnt-protein binding; input Wnt4 [PMID 11956231]
- Lrp5 has Wnt-protein binding; input Wnt1 [PMID 11956231]
- Lrp5 acts causally upstream of or within limb morphogenesis [PMID 15537447]
- Lrp5 acts causally upstream of or within mammary gland duct morphogenesis [PMID 19503830]
- Lrp5 acts causally upstream of or within bone remodeling [PMID 16790443]
- Lrp5 acts causally upstream of or within positive regulation of osteoblast proliferation [PMID 11956231]
- Lrp5 acts causally upstream of or within cell migration involved in gastrulation (occurs in primitive streak; results in movement of mesodermal cell) [PMID 15142971]
- Lrp5 acts causally upstream of or within apoptotic process involved in blood vessel morphogenesis (occurs in eye) [PMID 16163358]
- Lrp5 acts causally upstream of or within anterior/posterior pattern specification (occurs in primitive streak) [PMID 15142971]
- Lrp5 acts causally upstream of or within vasculature development (results in development of capillary) [PMID 16163358]
- Lrp5 acts causally upstream of or within cell-cell signaling (part of mammary gland development) [PMID 16973609]
- Lrp5 acts causally upstream of or within apoptotic process involved in blood vessel morphogenesis (occurs in capillary) [PMID 16163358]
- Lrp5 acts causally upstream of or within regulation of insulin secretion involved in cellular response to glucose stimulus [PMID 12509515]
- Lrp5 acts causally upstream of or within vasculature development (results in development of eye) [PMID 16163358]
- Lrp5 acts causally upstream of or within osteoblast development (occurs in bone) [PMID 16790443]
- Lrp5 acts causally upstream of or within branching involved in mammary gland duct morphogenesis [PMID 16973609]
- Lrp5 acts causally upstream of or within somatic stem cell population maintenance (occurs in mammary gland epithelium) [PMID 19672307]
- Lrp5 acts causally upstream of or within embryonic digit morphogenesis [PMID 15142971]
- Lrp5 acts in canonical Wnt signaling pathway [PMID 15923619]
- Lrp5 acts causally upstream of or within cholesterol metabolic process [PMID 12509515]
- Lrp5 acts in canonical Wnt signaling pathway (occurs in mammary gland) [PMID 16973609]
- Lrp5 acts causally upstream of or within regulation of apoptotic process (occurs in retina blood vessel) [PMID 11956231]
- Lrp5 acts causally upstream of or within anatomical structure regression [PMID 16163358]
- Lrp5 acts causally upstream of or within gastrulation with mouth forming second [PMID 15142971]
- Lrp5 acts causally upstream of or within retina vasculature morphogenesis in camera-type eye [PMID 18263894]
- Lrp5 has protein binding; input Cdh2 [PMID 19075000]
- Lrp5 has protein binding; input Axin1 [PMID 18632848]
Other statements:
- Lrp5 (located in mitochondrion (part of brain)) [PMID 14651853]
- Lrp5 (located in mitochondrion (part of heart)) [PMID 14651853]
- Lrp5 (located in mitochondrion (part of liver)) [PMID 14651853]
- Lrp5 (located in mitochondrion (part of metanephros)) [PMID 14651853]